HrcA - Caulobacterales
Caulobacterales, RegPrecise 3

Biological process: Heat shock response
Effector: Heat shock
Regulator family: HrcA
Regulator type: Transcription factor
Regulation mode: repressor
Genomes: Caulobacter crescentus CB15 (2 genes); Caulobacter sp. K31 (2 genes); Phenylobacterium zucineum HLK1 (2 genes); Caulobacter segnis ATCC 21756 (2 genes)
Most common sites: TTGGCACTCGAATGGAGCGACTGCTAA, TTGGCACTCGATGGGAGCGACTGCTAA, TTAGCACTCAAGGGCCGAGACTGCTAA, TTAGCACTCGGAGGGAGCGACTGCTAA

Regulated gene orthologs, most conserved first:
- groS (Heat shock protein 60 family co-chaperone GroES): 4 of 4 genomes (CC0686, Caul_4151, PHZ_c3181, Cseg_3693)
- groL (Heat shock protein 60 family chaperone GroEL): 4 of 4 genomes (CC0685, Caul_4150, PHZ_c3182, Cseg_3694)
